EC 3.1.1.34: lipoprotein lipase (BRENDA) (part 3 of 7)
Reaction: triacylglycerol + H2O = diacylglycerol + a carboxylate

Cofactors:
- apolipoprotein CII (important cofactor); Homo sapiens [Glisic 2008]

Metals and ions:
- Ca2+ (addition of calcium increases enzyme activity minimally by about 6%); Mus musculus, Bos taurus [Basu 2011]

Activators (+):
- 2.4 higher LPL activity in patients treated with prednisolone is most probably due to an increase in the active dimeric form of LPL; Homo sapiens [Kidani 2002]
- LpL is regulated by feeding/fasting and muscle contraction, insulin stimulates LpL by increasing the level of LpL mRNA and regulating LpL activity through both posttranscriptional and posttranslational mechanisms; Homo sapiens [Goldberg 2009]
- glycosylphosphatidylinositol-anchored high density lipoprotein-binding protein 1 represents an important binding site for LPL in vivo; Mus musculus [Weinstein 2008]
- lipoprotein lipase is upregulated at the transcriptional/translational level in patients with mucoskeletal sarcoma; Homo sapiens [Sakayama 2008]
- oral administration of 120 mg/kg/d body weight of polysaccharides from Auricularia auricula significantly decreases LPL activity in cholesterol-enriched diet-fed mice (the neutral sugars are mainly composed of D-rhamnose, D-xylose, D-glucose and smaller amounts of D-mannose, D-galactose, and D-arabinose); Mus musculus [Chen 2008]
- treatment of macrophages with native C-reactive protein increases LPL protein expression and secretion in a dose- and time-dependent manner with maximum stimulatory effect at 0.003 mg/ml, incubation of LPL with vitamin E (0.05 mM) or NAC (10 mM) prevents the stimulatory effect of C-reactive protein on LPL; Homo sapiens [Maingrette 2008]
- angiopoietin-like protein 4 (major physiological regulator of enzyme activity under conditions of fasting and exercise); Mus musculus [Kersten 2014]
- apoC-II (activation of LPL); Homo sapiens [Reimund 2017]
- apoC-II (apoC-II activates the enzyme 3.5fold in a saturable fashion. Heat-inactivated rat serum is often used as a source of apoC-II for activation of lipoprotein lipase); Mus musculus, Bos taurus [Basu 2011]
- apoC-II (derived from chylomicrons of a patient with severe hypertriglyceridemia, activates wild-type and enzyme mutant LPLS447X); Homo sapiens [Hayne 2017]
- apoCII (0.002 mg/ml, 14fold activation); Bos taurus [Lindberg 2002]
- apoCII (0.002 mg/ml, 25fold activation); Homo sapiens [Lindberg 2002]
- apolipoprotein A5; Mus musculus [Kersten 2014]
- apolipoprotein C-II; Rattus norvegicus, Bos taurus [Iverius 1986, Cheng 1990]
- apolipoprotein C-II (Km: 0.00015 mM); Bos taurus [Hayashi 1986]
- apolipoprotein C-II (Km: 0.001 mM); Homo sapiens [Hayashi 1986]
- apolipoprotein C-II (cofactor); Homo sapiens, Bos taurus [Davis 1992, Lambert 2000, Iverius 1986, Hayashi 1986, Hoffmann 1996]
- apolipoprotein C-II (required); Rattus norvegicus [Chung 1977]
- apolipoprotein-Glu (activates); Sus scrofa [Bensadoun 1974]
- apoprotein C II; Bos taurus, Homo sapiens [Lookene 2003, McCoy 2002]
- apoprotein C II (requirde for activity, approx. 7fold activation, amino acid residues 65-68 and 73-79 of the LPL N-terminal domain appear to act cooperatively to enable substantial activation); Bos taurus [McIlhargey 2003]
- apoprotein CII (100% and 300% of increase in LPL activity for phosphatidyl-choline and triglyceride hydrolysis, respectively); Bos taurus [Lambert 2000]
- apoprotein CII (activation of triolein and phosphatidylcholine hydrolysis in emulsions); Bos taurus [Yamamoto 2003]
- calnexin (promotes formation of active LPL dimers); Homo sapiens [Zhang 2003]
- calreticulin (promotes formation of active LPL dimers); Homo sapiens [Zhang 2003]
- dexamethasone (induces increase in coronary lipoprotein lipase, combination of 100 nM dexmethasone with 100 nM insulin appreciably enhances lipoprotein lipase activity); Rattus norvegicus [Kewalramani 2008]
- glycosylphosphatidylinositol-anchored high-density lipoprotein-binding protein 1 (binds lipoprotein lipase and chylomicrons and is a platform for lipolysis within capillaries); Mus musculus [Davies 2008]
- Gum arabic (197.6% relative activity in the presence of 1% (w/v) Gum Arabic, emulsifier for determination of LPL activity); Rattus norvegicus [Chou 2008]
- heparin (activates); Gallus gallus, Rattus norvegicus [Sato 1997]
- heparin (addition of heparin increases enzyme activity minimally by about 6%); Mus musculus, Bos taurus [Basu 2011]
- heparin (heparin treatment results in an 11.75fold increase of LPL in the cell culture medium); Homo sapiens [Gin 2008]
- heparin (increases hydrolytic activity); Rattus norvegicus [Chung 1977]
- heparin (weak stimulation); Sus scrofa [Bensadoun 1974]
- high-density lipoprotein (stimulation); Oncorhynchus mykiss [Skinner 1982]
- human apoCII (0.002 mg/ml, approx. 9fold activation); Oncorhynchus mykiss [Lindberg 2002]
- Insulin (combination of 100 nM dexmethasone with 100 nM insulin appreciably enhances lipoprotein lipase activity); Rattus norvegicus [Kewalramani 2008]
- NaCl (addition of NaCl increases the reaction rate with EnzChek lipase substrate dramatically with the highest rate, 46% higher than that without salt, occurring at 0.15 M); Mus musculus, Bos taurus [Basu 2011]
- plasma (from trout, stimulates); Oncorhynchus mykiss [Skinner 1982]
- serum (stimulates); Bos taurus, Rattus norvegicus [Kinnunen 1976, Egelrud 1972, Rogers 1992]
- Tween 80 (409.6% relative activity in the presence of 5% (v/v) Tween 80); Rattus norvegicus [Chou 2008]
- very-low-density lipoprotein (strong stimulation); Oncorhynchus mykiss [Skinner 1982]

Inhibitors (-):
- LPL activity decreases in the adipose tissue of diabetic rats without significant change in LPL mRNA; Rattus norvegicus [Ranganathan 2000]
- LPL activity in adipose tissue of rats fed chickpea or lentil flour is 1.7 or 1.5fold lower than that of rats fed casein; Rattus norvegicus [Boualga 2009]
- LPL activity in post-heparin normal human plasma is suppressed following co-incubation with 0.02 mg/ml cyclosporin A for 90 min, LPL activity in post-heparin normal human plasma is suppressed following co-incubation with 20 ng/ml rapamycin for 90 min, LPL activity in post-heparin normal human plasma is suppressed following co-incubation with 20 ng/ml tacrolimus for 90 min, LPL activity in post-heparin normal human plasma is suppressed following co-incubation with 0.01 mg/ml mycophenolate mofetil for 90 min; Homo sapiens [Tory 2008]
- Morinda citrifolia leaf extract shows 66% inhibitory effect at 0.2 mg/ml, Morinda citrifolia fruit extract shows 54.5% inhibitory effect at 0.2 mg/ml, green tea extract shows 54.5% inhibitory effect at 0.2 mg/ml toward lipoprotein lipase; Bos taurus [Pak-Dek 2008]
- polyaspartate, polyglutamate and a a rabbit antiserum against the acidic domain of glycosylphosphatidylinositol-anchored high density lipoprotein-binding protein 1 (GPIHBP1) block the binding of LPL to GPIHBP1; Homo sapiens [Gin 2008]
- protein kinase Calpha depletion inhibits LPL translation through protein kinase A activation, LPL translational inhibition occurs through an RNA-binding complex involving protein kinase A subunits and A-kinase-anchoring protein 121, LPL is also translationally repressed following depletion of cellular protein kinase C either through prolonged treatment with phorbol esters or through the use of antisense oligonucleotides to protein kinase Calpha; Mus musculus [Unal 2008]
- rottlerin, a protein kinase Calpha inhibitor, prevents protein kinase D phosphorylation and the subsequent increase in lipoprotein lipase; Rattus norvegicus [Kim 2008]
- 1,1'-bis(anilino)-4-,4'-bis(naphthalen)-8,8'-disulfonate (0.01-0.015 mM, almost complete inhibition of tributyrin and tripropionin hydrolysis, competes for binding with apoprotein CII, inhibition is prevented or restored by apoprotein CII); Bos taurus [Lookene 2003]
- 2-mercaptoethanol; Homo sapiens [Cheng 1985]
- 3-[4'-(4,4,5,5-tetramethyl-1,3,2-dioxaborolan-2-yl)biphenyl-3-yl]propanoic acid; Homo sapiens [Wang 2013]
- 4-ethylphenylboronic acid; Homo sapiens [Wang 2013]
- 4-nonylphenylboronic acid; Homo sapiens [Wang 2013]
- 4-tert-butyl-N-[4-(5-methoxy-2-oxo-1,3,4-oxadiazol-3(2H)-yl)phenyl]benzamide; Homo sapiens [Wang 2013]
- 5,5'-dithiobis(2-nitrobenzoate); Homo sapiens [Cheng 1985]
- angiopoietin-like protein 3 (ANGPTL3 causes reduction of the activity of LPL via a two-step mechanism); Homo sapiens [Reimund 2017]
- angiopoietin-like protein 3 (ANGPTL3 inhibits the enzyme. The concentrations of inhibitor ANGPTL3 drops to 67% of baseline value at 280 min after alcohol consumption); Homo sapiens [Zemankova 2015]
- angiopoietin-like protein 3 (i.e. Angptl3, human, commercial preparation of recombinant enzyme, inhibits LPL activity in vitro and in vivo, structural basis for inhibition, overview. The highly conserved motif LAXGLLXLGXGL, where X represents polar amino acid residues, corresponding to amino acid residues 46-57 within the NH2-terminal coiled-coil domain, confers its inhibitory effects on lipoprotein lipase); Bos taurus, Mus musculus [Yau 2009]
- angiopoietin-like protein 3 (mainly exhibits reversible inhibition of the catalytic activity of LPL, heparin is able to overcome the inhibitory effect of angiopoietin-like protein 3 on LPL at a concentration as low as 0.8 units/ml); Homo sapiens [Shan 2009]
- angiopoietin-like protein 4 (ANGPTL4 causes reduction of the activity of LPL via a two-step mechanism. The N-terminal coiled-coil domain of human ANGPTL4, residues 26-184, is expressed in Escherichia coli and purified); Homo sapiens [Reimund 2017]
- angiopoietin-like protein 4 (ANGPTL4 inhibits the enzyme. The concentrations of inhibitor ANGPTL4 drops to 86% of baseline value at 280 min after alcohol consumption); Homo sapiens [Zemankova 2015]
- angiopoietin-like protein 4 (ANGPTL4, ANGPTL4 inhibits LPL by a noncompetitive mechanism, unaltered in the presence or absence of glycosylphosphatidylinositol-anchored high-density lipoprotein-binding protein 1 (GPIHBP1), inhibits wild-type and mutant LPLS447X enzymes to the same extent); Homo sapiens [Hayne 2017]
- angiopoietin-like protein 4 (heparin is not able to overcome the inhibitory effect of angiopoietin-like protein 4 on LPL at concentrations up to 10 units/ml); Homo sapiens [Shan 2009]
- angiopoietin-like protein 4 (i.e. Angptl4, human, recombinantly expressed in Escherichia coli. It inhibits LPL activity in vitro and in vivo. The highly conserved motif LAXGLLXLGXGL, where X represents polar amino acid residues, corresponding to amino acid residues 44-55 within the NH2-terminal coiled-coil domain, confers its inhibitory effects on lipoprotein lipase, involving amino acid residues His46, Gln50, and Gln53, by disrupting the enzyme dimerization, overview. Structural basis for inhibition, overview. Mutants H46A, Q50A, and Q53A are not active against the enzyme); Bos taurus, Mus musculus [Yau 2009]
- angiopoietin-like protein-4; Bos taurus, Mus musculus [Basu 2011]
- ANGPTL4 (conventional, non-competitive inhibitor); Mus musculus [Kersten 2014]
- antiserum (produced in goat); Homo sapiens [Goldberg 1986]
- antiserum to rat adipose tissue lipoprotein lipase; Rattus norvegicus [Friedman 1986]
- Apo AI (0.001 mM, 25% inhibitiion of 1-myristol-2[9(1-pyrenyl)-nonanoyl]-phosphatidylcholine hydrolysis); Bos taurus [Lambert 2000]
- Apo AII (0.001 mM, 50% inhibitiion of 1-myristol-2[9(1-pyrenyl)-nonanoyl]-phosphatidylcholine hydrolysis); Bos taurus [Lambert 2000]
- Apo CI (0.0005 mM, 72% inhibitiion of 1-myristol-2[9(1-pyrenyl)-nonanoyl]-phosphatidylcholine hydrolysis); Bos taurus [Lambert 2000]
- apoC-III (derived from chylomicrons of a patient with severe hypertriglyceridemia, inhibits wild-type and enzyme mutant LPLS447X); Homo sapiens [Hayne 2017]
- apoC-III (inhibits the enzyme's lipolysis activity); Homo sapiens [Reimund 2017]
- apolipoprotein A I; Bos taurus [Lambert 2000]
- apolipoprotein A II; Bos taurus [Lambert 2000]
- apolipoprotein C I; Bos taurus, Rattus norvegicus [Lambert 2000, Chung 1977]
- apolipoprotein C III; Rattus norvegicus, Bos taurus [Chung 1977, Yamamoto 2003]
- apolipoprotein E; Bos taurus [Yamamoto 2003]
- apolipoprotein-Ala; Sus scrofa [Bensadoun 1974]
- apolipoprotein-Ser; Sus scrofa [Bensadoun 1974]
- apoliprotein A I; Bos taurus [Yamamoto 2003]
- Ca2+; Gallus gallus, Rattus norvegicus [Sato 1997]
- catechin (catechin shows 43.6% inhibitory effect at 0.2 mg/ml); Bos taurus [Pak-Dek 2008]
- Cys; Homo sapiens [Cheng 1985]
- cytochalasin D (preincubation with cytochalasin D prevents the increase in dexmethasone-induced lipoprotein lipase activity); Rattus norvegicus [Kewalramani 2008]
- diisopropyl fluorophosphate; Rattus norvegicus [Chung 1977]
- dithiothreitol; Homo sapiens [Cheng 1985]
- dodecanesulfonyl fluoride (0.01 mM-0.02 mM, 50% inhibition, complete inhibition after 24 h); Bos taurus [Kokotos 2000]
- ethanol (inhibits the enzyme, LPL activity is reduced by 23-25% 2-4 hours after the administration of alcohol, respectively, with respect to controls, in vivo or in post-heparin plasma. The concentrations of inhibitors ANGPTL3 and ANGPTL4 drops to 67% and 86% of baseline values, respectively, at 280 min after alcohol consumption. The acute effects of alcohol consumption, especially on postprandial lipemia, seem to be accentuated in hypertriglyceridemic subjects); Homo sapiens [Zemankova 2015]
- fragments of apolipoprotein E; Bos taurus [Lambert 2000]
- heat-inactivated rat serum (heat-inactivated rat serum added from 0-10%, decreases the enzyme activity by 12%. HIS also contains lipoprotein lipase-inhibitory factors such as angiopoietin-like protein-3, angiopoietin-like protein-4, apoC-I, and apoC-III); Bos taurus, Mus musculus [Basu 2011]
- hexadecanesulfonyl fluoride (0.01 mM-0.02 mM, 50% inhibition, complete inhibition after 24 h); Bos taurus [Kokotos 2000]
- hexanesulfonyl fluoride (almost complete inhibition after 24 h); Bos taurus [Kokotos 2000]
- HgCl2; Homo sapiens [Cheng 1985]
- LG268 (retinoid X receptor selective retinoid, almost complete inactivation of LPL activity in heart muscle after administration of 30 mg/kg/d, approx. 50% inhibition in skeletal muscle); Rattus norvegicus [Davies 2001]
- Lys-Gly-Glu-Glu; Homo sapiens [Hoffmann 1996]
- Lys-Gly-Glu-Glu (not only inhibits the basal activity of lipoprotein lipase, but also blocks the activation effect of native apolipoprotein C II); Bos taurus [Cheng 1990]
- Mg2+; Gallus gallus, Rattus norvegicus [Sato 1997]
- Mn2+; Gallus gallus, Rattus norvegicus [Sato 1997]
- N-[3-aminopropyl-[4-(3-aminopropylamino)butyl]amino]-N-hydroxynitrous amide (i.e. spermine NONOate, tissue LPL activity tends to decrease 5 min after the addition of 0.1 mM spermine NONOate); Rattus norvegicus [Ricart-Jane 2008]
- NaCl; Homo sapiens, Oncorhynchus mykiss, Rhizopus japonicus, Bos taurus [Hayashi 1986, Skinner 1982, Aisaka 1980, LaDu 1991]
- NaCl (0.5 M, 80% inhibition, 1 M, 90% inhibition); Rattus norvegicus [Chung 1977]
- NaCl (1 M NaCl inhibits the reaction with triolein by 80%, but there is no inhibition of lipoprotein lipase activity by NaCl if apoC-II is not used in the assay); Bos taurus, Mus musculus [Basu 2011]
- NaCl (1 M NaCl, 90% inhibition); Bos taurus [Hayashi 1986]
- NaCl (1 M, complete inhibition); Bos taurus [Egelrud 1972]
- P-407; Mus musculus [Wassef 2011]
- p-hydroxymercuribenzoate; Homo sapiens [Cheng 1985]
- phenylmethylsulfonyl fluoride; Rattus norvegicus [Chung 1977]
- protamine; Rhizopus japonicus [Aisaka 1980]
- Protamine sulfate; Homo sapiens, Oncorhynchus mykiss, Bos taurus, Gallus gallus, Rattus norvegicus [Augustin 1978, Skinner 1982, LaDu 1991, Sato 1997]
- reduced glutathione; Homo sapiens [Cheng 1985]
- RHC-80267 (i.e. 1,6-di(O-(carbamoyl)cyclohexanone oxime)hexane, is a highly selective DAGL inhibitor. It significantly reduces L- and N-current inhibition by the muscarinic agonist oxotremorine-M, Oxo-M, but does not affect their inhibition by exogenous arachidonic acid, currents by Ba2+ or Ca2+. Moreover, voltage-dependent inhibition of N-current by Oxo-M remains in the presence of RHC-80267, indicating selective action on the slow pathway, i.e. the voltage-independent, pertussis-toxin insensitive pathway. RHC-80267 also blocks inhibition of recombinant N-current, but has no effect on native M-current inhibition); Rattus norvegicus [Liu 2008]
- sodium deoxycholate; Oncorhynchus mykiss [Skinner 1982]
- sodium deoxycholate (81.8% relative activity in the presence of 5% (w/v) sodium deoxycholate); Rattus norvegicus [Chou 2008]
- tetrahydrolipstatin; Bos taurus [Hussain 2000, Rinninger 2001]
- tetrahydrolipstatin (active-site inhibitor); Bos taurus, Mus musculus [Basu 2011]
- Triton WR-1339; Gallus gallus, Rattus norvegicus [Sato 1997]
- Tween 20 (96.38% relative activity in the presence of 1% (v/v) Tween 20); Rattus norvegicus [Chou 2008]
- Tween 40 (86.0% relative activity in the presence of 5% (v/v) Tween 40); Rattus norvegicus [Chou 2008]

Ki:
- 0.00004 mM for 1,1'-bis(anilino)-4-,4'-bis(naphthalen)-8,8'-disulfonate (25°C, pH 8.5, hydrolysis of p-nitrophenyl butyrate); Bos taurus [Lookene 2003]
- 0.00028 mM for 1,1'-bis(anilino)-4-,4'-bis(naphthalen)-8,8'-disulfonate (25°C, pH 8.5, hydrolysis of tripropionin); Bos taurus [Lookene 2003]
- 0.00038 mM for 1,1'-bis(anilino)-4-,4'-bis(naphthalen)-8,8'-disulfonate (25°C, pH 8.5, hydrolysis of tributyrin); Bos taurus [Lookene 2003]
- 0.0017 mM for 1,1'-bis(anilino)-4-,4'-bis(naphthalen)-8,8'-disulfonate (25°C, pH 8.5, hydrolysis of tricaprylin); Bos taurus [Lookene 2003]
- 0.0031 mM for 1,1'-bis(anilino)-4-,4'-bis(naphthalen)-8,8'-disulfonate (25°C, pH 8.5, hydrolysis of triacetin); Bos taurus [Lookene 2003]
- 0.0047 mM for 1,1'-bis(anilino)-4-,4'-bis(naphthalen)-8,8'-disulfonate (25°C, pH 8.5, hydrolysis of triolein); Bos taurus [Lookene 2003]

IC50:
- 0.0002 mM for 4-tert-butyl-N-[4-(5-methoxy-2-oxo-1,3,4-oxadiazol-3(2H)-yl)phenyl]benzamide (pH and temperature not specified in the publication); Homo sapiens [Wang 2013]
- 0.0014 mM for 4-nonylphenylboronic acid (pH and temperature not specified in the publication); Homo sapiens [Wang 2013]
- 0.02 mM for 4-ethylphenylboronic acid (pH and temperature not specified in the publication); Homo sapiens [Wang 2013]
- 0.5 mM for 3-[4'-(4,4,5,5-tetramethyl-1,3,2-dioxaborolan-2-yl)biphenyl-3-yl]propanoic acid (pH and temperature not specified in the publication); Homo sapiens [Wang 2013]

References:
[Augustin 1978] Augustin, J.; Freeze, H.; Tejada, P.; Brown, W.V. A comparison of molecular properties of hepatic triglyceride lipase and lipoprotein lipase from human post-heparin plasma (1978), J. Biol. Chem., 253, 2912-2920.
[Davis 1992] Davis, R.C.; Wong, H.; Nikazy, J.; Wang, K.; Han, Q.; Schotz, M.C. Chimeras of hepatic lipase and lipoprotein lipase. Domain localization of enzyme-specific properties (1992), J. Biol. Chem., 267, 21499-21504.
[Lambert 2000] Lambert, D.A.; Smith, L.C.; Pownall, H.; Sparrow, J.T.; Nicolas, J.P.; Gotto, A.M. Hydrolysis of phospholipids by purified milk lipoprotein lipase. Effect of apoprotein CII, CIII, A and E, and synthetic fragments (2000), Clin. Chim. Acta, 291, 19-33.
[Iverius 1986] Iverius, P.H.; Ístlund-Lindqvist, A.M. Preparation, characterization, and measurement of lipoprotein lipase (1986), Methods Enzymol., 129, 691-704.
[Hayashi 1986] Hayashi, R.; Tajima, S.; Yamamoto, A. Purification and characterization of lipoprotein lipase from human postheparin plasma and its comparison with purified bovine milk lipoprotein lipase (1986), J. Biochem., 100, 319-331.
[Friedman 1986] Friedman, G.; Chajek-Shaul, T.; Etienne, J.; Stein, O.; Stein, Y. Characterization of the lipoprotein lipase in the functional pool of rat heart by immunoblotting (1986), Biochim. Biophys. Acta, 875, 379-399.
[Cheng 1985] Cheng, C.F.; Bensadoun, A.; Bersot, T.; Hsu, J.S.; Melford, K.H. Purification and characterization of human lipoprotein lipase and hepatic triglyceride lipase. Reactivity with monoclonal antibodies to hepatic triglyceride lipase (1985), J. Biol. Chem., 260, 10720-10727.
[Skinner 1982] Skinner, E.R.; Youssef, A.M. The characterization of lipoprotein lipase isolated from the post-heparin plasma of the rainbow trout, Salmo gairdneri Richardson (1982), Biochem. J., 203, 727-734.
[Aisaka 1980] Aisaka, K.; Terada, O. Purification and properties of lipoprotein lipase from Rhizopus japonicus (1980), Agric. Biol. Chem., 44, 799-805.
[Chung 1977] Chung, J.; Scanu, A.M. Isolation, molecular properties, and kinetic characterization of lipoprotein lipase from rat heart (1977), J. Biol. Chem., 252, 4202-4209.
[Kinnunen 1976] Kinnunen, P.K.J.; Huttunen, J.K.; Ehnholm, C. Properties of purified bovine milk lipoprotein lipase (1976), Biochim. Biophys. Acta, 450, 342-351.
[Bensadoun 1974] Bensadoun, A.; Ehnholm, C.; Steinberg, D.; Brown, W.V. Purification and characterization of lipoprotein lipase from pig adipose tissue (1974), J. Biol. Chem., 249, 2220-2227.
[Egelrud 1972] Egelrud, T.; Olivecrona, T. The purification of a lipoprotein lipase from bovine skim milk (1972), J. Biol. Chem., 247, 6212-6217.
[Hoffmann 1996] Hoffmann, M.H.; Stoffel, W. Construction and functional characterization of recombinant fusion proteins of human lipoprotein lipase and apolipoprotein CII (1996), Eur. J. Biochem., 237, 545-552.
[Goldberg 1986] Goldberg, I.J.; Blaner, W.S.; Goodman, D.S. Immunologic and enzymatic comparisons between human and bovine lipoprotein lipase (1986), Arch. Biochem. Biophys., 244, 580-584.
[Rogers 1992] Rogers, M.P.; Dale, A.; Etienne, J.; Younan, S. Lipoprotein lipase in heart and myocytes: characteristics with intralipid as substrate (1992), Comp. Biochem. Physiol. B, 101, 327-331.
[LaDu 1991] LaDu, M.J.; Schultz, C.J.; Essig, D.A.; Palmer, W.K. Characterization of serum-stimulated lipoprotein lipase from bovine heart (1991), Int. J. Biochem., 23, 405-411.
[Sato 1997] Sato, K.; Akiba, Y.; Horiguchi, M. Species differences between chickens and rats in chemical properties of adipopse tissue lipoprotein lipase (1997), Comp. Biochem. Physiol. A, 118, 855-858.
[Cheng 1990] Cheng, Q.; Blackett, P.; Jackson, K.W.; McConathy, W.J.; Wang, C.S. C-terminal domain of apolipoprotein CII as both activator and competitive inhibitor of lipoprotein lipase (1990), Biochem. J., 269, 403-407.
[Kidani 2002] Kidani, T.; Sakayama, K.; Masuno, H.; Takubo, N.; Matsuda, Y.; Okuda, H.; Yamamoto, H. Active-dimeric form of lipoprotein lipase increases in the adipose tissue of patients with rheumatoid arthritis treated with prednisolone (2002), Biochim. Biophys. Acta, 1584, 31-36.
[Yamamoto 2003] Yamamoto, M.; Morita, S.Y.; Kumon, M.; Kawabe, M.; Nishitsuji, K.; Saito, H.; Vertut-Doi, A.; Nakano, M.; Handa, T. Effects of plasma apolipoproteins on lipoprotein lipase-mediated lipolysis of small and large lipid emulsions (2003), Biochim. Biophys. Acta, 1632, 31-39.
[Kokotos 2000] Kokotos, G.; Kotsovolou, S.; Constantinou-Kokotou, V.; Wu, G.; Olivecrona, G. Inhibition of lipoprotein lipase by alkanesulfonyl fluorides (2000), Bioorg. Med. Chem. Lett., 10, 2803-2806.
[Lindberg 2002] Lindberg, A.; Olivecrona, G. Lipoprotein lipase from rainbow trout differs in several respects from the enzyme in mammals (2002), Gene, 292, 213-223.
[Hussain 2000] Hussain, M.M.; Obunike, J.C.; Shaheen, A.; Hussain, M.J.; Shelness, G.S.; Goldberg, I.J. High affinity binding between lipoprotein lipase and lipoproteins involves multiple ionic and hydrophobic interactions, does not require enzyme activity, and is modulated by glycosaminoglycans (2000), J. Biol. Chem., 275, 29324-29330.
[Ranganathan 2000] Ranganathan, G.; Li, C.; Kern, P.A. The translational regulation of lipoprotein lipase in diabetic rats involves the 3'-untranslated region of the lipoprotein lipase mRNA (2000), J. Biol. Chem., 275, 40986-40991.
[McIlhargey 2003] McIlhargey, T.L.; Yang, Y.; Wong, H.; Hill, J.S. Identification of a lipoprotein lipase cofactor-binding site by chemical cross-linking and transfer of apolipoprotein C-II-responsive lipolysis from lipoprotein lipase to hepatic lipase (2003), J. Biol. Chem., 278, 23027-23035.
[Zhang 2003] Zhang, L.; Wu, G.; Tate, C.G.; Lookene, A.; Olivecrona, G. Calreticulin promotes folding/dimerization of human lipoprotein lipase expressed in insect cells (sf21) (2003), J. Biol. Chem., 278, 29344-29351.
[Lookene 2003] Lookene, A.; Zhang, L.; Tougu, V.; Olivecrona, G. 1,1'-bis(anilino)-4-,4'-bis(naphtalene)-8,8'-disulfonate acts as an inhibitor of lipoprotein lipase and competes for binding with apolipoprotein CII (2003), J. Biol. Chem., 278, 37183-37194.
[Rinninger 2001] Rinninger, F.; Brundert, M.; Brosch, I.; Donarski, N.; Budzinski, R.M.; Greten, H. Lipoprotein lipase mediates an increase in selective uptake of HDL-associated cholesteryl esters by cells in culture independent of scavenger receptor BI (2001), J. Lipid Res., 42, 1740-1751.
[McCoy 2002] McCoy, M.G.; Sun, G.S.; Marchadier, D.; Maugeais, C.; Glick, J.M.; Rader, D.J. Characterization of the lipolytic activity of endothelial lipase (2002), J. Lipid Res., 43, 921-929.
[Davies 2001] Davies, P.J.; Berry, S.A.; Shipley, G.L.; Eckel, R.H.; Hennuyer, N.; Crombie, D.L.; Ogilvie, K.M.; Peinado-Onsurbe, J.; Fievet, C.; Leibowitz, M.D.; Heyman, R.A.; Auwerx, J. Metabolic effects of rexinoids: tissue-specific regulation of lipoprotein lipase activity (2001), Mol. Pharmacol., 59, 170-176.
[Kewalramani 2008] Kewalramani, G.; Puthanveetil, P.; Kim, M.S.; Wang, F.; Lee, V.; Hau, N.; Beheshti, E.; Ng, N.; Abrahani, A.; Rodrigues, B. Acute dexamethasone-induced increase in cardiac lipoprotein lipase requires activation of both Akt and stress kinases (2008), Am. J. Physiol. Endocrinol. Metab., 295, E137-E147.
[Sakayama 2008] Sakayama, K.; Kidani, T.; Tanji, N.; Yamamoto, H.; Masuno, H. The synthesis and activity of lipoprotein lipase in the subcutaneous adipose tissue of patients with musculoskeletal sarcomas (2008), Anticancer Res., 28, 2081-2086.
[Unal 2008] Unal, R.; Pokrovskaya, I.; Tripathi, P.; Monia, B.P.; Kern, P.A.; Ranganathan, G. Translational regulation of lipoprotein lipase in adipocytes: depletion of cellular protein kinase Calpha activates binding of the C subunit of protein kinase A to the 3-untranslated region of the lipoprotein lipase mRNA (2008), Biochem. J., 413, 315-322.
[Chou 2008] Chou, Y.C.; Tsai, Y.C.; Chen, C.M.; Chen, S.M.; Lee, J.A. Determination of lipoprotein lipase activity in post heparin plasma of streptozotocin-induced diabetic rats by high-performance liquid chromatography with fluorescence detection (2008), Biomed. Chromatogr., 22, 502-510.
[Ricart-Jane 2008] Ricart-Jane, D.; Casanovas, A.; Jane, N.; Gonzalez, M.A.; Buira-Morell, I.; Ribera, J.; Llobera, M.; Lopez-Tejero, M.D. Nitric oxide and the release of lipoprotein lipase from white adipose tissue (2008), Cell. Physiol. Biochem., 22, 525-530.
[Kim 2008] Kim, M.S.; Wang, F.; Puthanveetil, P.; Kewalramani, G.; Hosseini-Beheshti, E.; Ng, N.; Wang, Y.; Kumar, U.; Innis, S.; Proud, C.G.; Abrahani, A.; Rodrigues, B. Protein kinase D is a key regulator of cardiomyocyte lipoprotein lipase secretion after diabetes (2008), Circ. Res., 103, 252-260.
[Boualga 2009] Boualga, A.; Prost, J.; Taleb-Senouci, D.; Krouf, D.; Kharoubi, O.; Lamri-Senhadji, M.; Belleville, J.; Bouchenak, M. Purified chickpea or lentil proteins impair VLDL metabolism and lipoprotein lipase activity in epididymal fat, but not in muscle, compared to casein, in growing rats (2009), Eur. J. Nutr., 48, 162-169.
[Tory 2008] Tory, R.; Sachs-Barrable, K.; Hill, J.S.; Wasan, K.M. Cyclosporine A and rapamycin induce in vitro cholesteryl ester transfer protein activity, and suppress lipoprotein lipase activity in human plasma (2008), Int. J. Pharm., 358, 219-223.
[Gin 2008] Gin, P.; Yin, L.; Davies, B.S.; Weinstein, M.M.; Ryan, R.O.; Bensadoun, A.; Fong, L.G.; Young, S.G.; Beigneux, A.P. The acidic domain of GPIHBP1 is important for the binding of lipoprotein lipase and chylomicrons (2008), J. Biol. Chem., 283, 29554-29562.
[Weinstein 2008] Weinstein, M.M.; Yin, L.; Beigneux, A.P.; Davies, B.S.; Gin, P.; Estrada, K.; Melford, K.; Bishop, J.R.; Esko, J.D.; Dallinga-Thie, G.M.; Fong, L.G.; Bensadoun, A.; Young, S.G. Abnormal patterns of lipoprotein lipase release into the plasma in GPIHBP1-deficient mice (2008), J. Biol. Chem., 283, 34511-34518.
[Shan 2009] Shan, L.; Yu, X.C.; Liu, Z.; Hu, Y.; Sturgis, L.T.; Miranda, M.L.; Liu, Q. The angiopoietin-like proteins ANGPTL3 and ANGPTL4 inhibit lipoprotein lipase activity through distinct mechanisms (2009), J. Biol. Chem., 284, 1419-1424.
[Pak-Dek 2008] Pak-Dek, M.S.; Abdul-Hamid, A.; Osman, A.; Soh, C.S. Inhibitory effect of Morinda citrifolia L. on lipoprotein lipase activity (2008), J. Food Sci., 73, C595-C598.
[Chen 2008] Chen, G.; Luo, Y.; Ji, B.; Li, B.; Guo, Y.; Li, Y.; Su, W.; Xiao, Z. Effect of polysaccharide from Auricularia auricula on blood lipid metabolism and lipoprotein lipase activity of ICR mice fed a cholesterol-enriched diet (2008), J. Food Sci., 73, H103-H108.
[Maingrette 2008] Maingrette, F.; Li, L.; Renier, G. C-reactive protein enhances macrophage lipoprotein lipase expression (2008), J. Lipid Res., 49, 1926-1935.
[Goldberg 2009] Goldberg, I.G.; Eckel, R.H.; Abumrad, N.A. Regulation of fatty acid uptake into tissues: lipoprotein lipase- and CD36-mediated pathways (2009), J. Lipid Res., 50, S86-S90.
[Davies 2008] Davies, B.S.; Waki, H.; Beigneux, A.P.; Farber, E.; Weinstein, M.M.; Wilpitz, D.C.; Tai, L.J.; Evans, R.M.; Fong, L.G.; Tontonoz, P.; Young, S.G. The expression of GPIHBP1, an endothelial cell binding site for lipoprotein lipase and chylomicrons, is induced by peroxisome proliferator-activated receptor-gamma (2008), Mol. Endocrinol., 22, 2496-2504.
[Glisic 2008] Glisic, S.; Arrigo, P.; Alavantic, D.; Perovic, V.; Prljic, J.; Veljkovic, N. Lipoprotein lipase: A bioinformatics criterion for assessment of mutations as a risk factor for cardiovascular disease (2008), Proteins Struct. Funct. Bioinform., 70, 855-862.
[Yau 2009] Yau, M.H.; Wang, Y.; Lam, K.S.; Zhang, J.; Wu, D.; Xu, A. A highly conserved motif within the NH2-terminal coiled-coil domain of angiopoietin-like protein 4 confers its inhibitory effects on lipoprotein lipase by disrupting the enzyme dimerization (2009), J. Biol. Chem., 284, 11942-11952.
[Liu 2008] Liu, L.; Heneghan, J.F.; Michael, G.J.; Stanish, L.F.; Egertova, M.; Rittenhouse, A.R. L- and N-current but not M-current inhibition by M1 muscarinic receptors requires DAG lipase activity (2008), J. Cell. Physiol., 216, 91-100.
[Wassef 2011] Wassef, L.; Quadro, L. Uptake of dietary retinoids at the maternal-fetal barrier: in vivo evidence for the role of lipoprotein lipase and alternative pathways (2011), J. Biol. Chem., 286, 32198-32207.
[Basu 2011] Basu, D.; Manjur, J.; Jin, W. Determination of lipoprotein lipase activity using a novel fluorescent lipase assay (2011), J. Lipid Res., 52, 826-832.
[Kersten 2014] Kersten, S. Physiological regulation of lipoprotein lipase (2014), Biochim. Biophys. Acta, 1841, 919-933.
[Wang 2013] Wang, Z.; Li, S.; Sun, L.; Fan, J.; Liu, Z. Comparative analyses of lipoprotein lipase, hepatic lipase, and endothelial lipase, and their binding properties with known inhibitors (2013), PLoS ONE, 8, e72146.
[Hayne 2017] Hayne, C.K.; Lafferty, M.J.; Eglinger, B.J.; Kane, J.P.; Neher, S.B. Biochemical analysis of the lipoprotein lipase truncation variant, LPLS447X, reveals increased lipoprotein uptake (2017), Biochemistry, 56, 525-533 .
[Reimund 2017] Reimund, M.; Kovrov, O.; Olivecrona, G.; Lookene, A. Lipoprotein lipase activity and interactions studied in human plasma by isothermal titration calorimetry (2017), J. Lipid Res., 58, 279-288 .
[Zemankova 2015] Zemankova, K.; Makoveichuk, E.; Vlasakova, Z.; Olivecrona, G.; Kovar, J. Acute alcohol consumption downregulates lipoprotein lipase activity in vivo (2015), Metab. Clin. Exp., 64, 1592-1596 .